Reaction: N(6)-methyl-L-lysyl(9)-[histone H3] (MNXM1091104) + S-adenosyl-L-homocysteine (MNXM1102167) = L-lysyl(9)-[histone H3] (MNXM1091107) + S-adenosyl-L-methionine (MNXM1363767)
Not balanced or not checked.
Compounds:
- N(6)-methyl-L-lysyl(9)-[histone H3] (MNXM1091104; rheaG:15542)
- S-adenosyl-L-homocysteine (MNXM1102167; chebi:57856), C14H20N6O5S, charge 0, SMILES NC1=NC=NC2=C1N=CN2[C@@H]1O[C@H](CSCC[C@H]([NH3+])C(=O)[O-])[C@@H](O)[C@H]1O
- L-lysyl(9)-[histone H3] (MNXM1091107; rheaG:15546)
- S-adenosyl-L-methionine (MNXM1363767; chebi:59789), C15H23N6O5S, charge 1, SMILES C[S+](CC[C@H]([NH3+])C(=O)[O-])C[C@H]1O[C@@H](N2C=NC3=C2N=CN=C3N)[C@H](O)[C@@H]1O

The same reaction in each source database:
- Rhea: L-lysyl(9)-[histone H3] + S-adenosyl-L-methionine = N(6)-methyl-L-lysyl(9)-[histone H3] + S-adenosyl-L-homocysteine + H(+)

Names: [histone H3]-lysine(9) N-methyltransferase
EC numbers: 2.1.1.367 ([histone H3]-lysine(9) N-methyltransferase)
Source identifiers: Rhea 60280
MetaNetX MNXR171476
